MNXR204584: reaction in the MetaNetX namespace

Reaction: 2 2-oxoglutarate (MNXM1368744) + 2 L-dopa (MNXM279) = 2 3-(4-hydroxyphenyl)pyruvate (MNXM153) + O2 (MNXM735438) + 2 L-glutamate (MNXM741173)
Mass and charge balanced.
Compounds:
- 2-oxoglutarate (MNXM1368744; chebi:16810), C5H4O5, charge -2, SMILES O=C([O-])CCC(=O)C(=O)[O-]
- L-dopa (MNXM279; chebi:57504), C9H11NO4, charge 0, SMILES [NH3+][C@@H](CC1=CC=C(O)C(O)=C1)C(=O)[O-]
- 3-(4-hydroxyphenyl)pyruvate (MNXM153; chebi:36242), C9H7O4, charge -1, SMILES O=C([O-])C(=O)CC1=CC=C(O)C=C1
- O2 (MNXM735438; chebi:15379), O2, charge 0, SMILES O=O
- L-glutamate (MNXM741173; chebi:29985), C5H8NO4, charge -1, SMILES [NH3+][C@@H](CCC(=O)[O-])C(=O)[O-]

The same reaction in each source database:
- VMH DHPHEOGAT: 2 2-Oxoglutarate + 2 L-dopa => O2 + 2 L-glutamate + 2 3-(4-hydroxyphenyl)pyruvate
